Organism: Shigella boydii serotype 4 (strain Sb227)

Sub-pathway: dUMP from dCTP (dUTP route)
Step 1 of 2: dCTP deaminase, gene dcd (SBO_0892), UniProt Q323E8, EC 3.5.4.13
  dCTP + H2O + H(+) = dUTP + NH4(+) [RHEA:22680]
  Function: Catalyzes the deamination of dCTP to dUTP.
  Evidence for the pathway: by sequence model
Step 2 of 2: Deoxyuridine 5'-triphosphate nucleotidohydrolase, gene dut (SBO_3642), UniProt Q31UY6, EC 3.6.1.23
  dUTP + H2O = dUMP + diphosphate + H(+) [RHEA:10248]
  Cofactors: Mg(2+)
  Evidence for the pathway: by sequence model

Pathway: dUMP biosynthesis (pyrimidine metabolism) in Shigella boydii serotype 4 (strain Sb227).
